SynGO synapse annotation of Kcna2
Organism: Rattus norvegicus
Type: Gene Ontology causal activity model
Rationale: Immunostaining in Calyx in wistar Rats. 21/2/2017 Pim: -Authors conclude presynaptic localization in the legend of Fig 5: " Immunofluorescence signals of Kv channels that overlapped with synaptophysin signals were taken as **presynaptic signals**, and their averaged intensities were determined by densitometric measurements (filled columns). " -"Integral" term derived form the TM domains in KCNA2.. Experimental description: MM: Immunocytochemistry. Wistar rats (13-15 d old) were anesthetized with Nembutal and transcardially perfused with a fixative (4% parafor- maldehyde and 0.1% picric acid in 0.1 M sodium phosphate, pH 7.4). After fixation, rats were decapitated, and tissue blocks of the brainstem including the MNTB region were removed for postfixation for 1 d at 4°C
Gene products: Kcna2

Annotated activities:
1. activity of Kcna2 [PMID 14614103]
   occurs in: presynaptic membrane (part of calyx of Held) [PMID 14614103]